Participants:
- fumonisin B1 [fumonisin B1(3-)]: CHEBI:62554; formula C34H56NO15, charge -3; SMILES CCCC[C@@H](C)[C@@H](OC(=O)C[C@@H](CC(=O)[O-])C(=O)[O-])[C@H](C[C@@H](C)C[C@H](O)CCCC[C@@H](O)C[C@H](O)[C@H](C)[NH3+])OC(=O)C[C@@H](CC(=O)[O-])C(=O)[O-]
- hexacosanoyl-CoA [hexacosanoyl-CoA(4−)]: CHEBI:64868; formula C47H82N7O17P3S, charge -4; SMILES CCCCCCCCCCCCCCCCCCCCCCCCCC(=O)SCCNC(=O)CCNC(=O)[C@H](O)C(C)(C)COP(=O)([O-])OP(=O)([O-])OC[C@H]1O[C@@H](n2cnc3c(N)ncnc32)[C@H](O)[C@@H]1OP(=O)([O-])[O-]
- N-(hexacosanoyl)-fumonisin B1 [N-(hexacosanoyl)-fumonisin B1(4−)]: CHEBI:233618; formula C60H105NO16, charge -4; SMILES CCCCCCCCCCCCCCCCCCCCCCCCCC(=O)N[C@@H](C)[C@@H](O)C[C@H](O)CCCC[C@@H](O)C[C@H](C)C[C@H](OC(=O)C[C@@H](CC(=O)[O-])C(=O)[O-])[C@H](OC(=O)C[C@@H](CC(=O)[O-])C(=O)[O-])[C@H](C)CCCC
- CoA [coenzyme A(4−)]: CHEBI:57287; formula C21H32N7O16P3S, charge -4; SMILES CC(C)(COP(=O)([O-])OP(=O)([O-])OC[C@H]1O[C@@H](n2cnc3c(N)ncnc32)[C@H](O)[C@@H]1OP(=O)([O-])[O-])[C@@H](O)C(=O)NCCC(=O)NCCS
- H(+) [hydron]: CHEBI:15378; formula H, charge 1; SMILES [H+]
Reaction SMILES (left to right): CCCC[C@@H](C)[C@@H](OC(=O)C[C@@H](CC(=O)[O-])C(=O)[O-])[C@H](C[C@@H](C)C[C@H](O)CCCC[C@@H](O)C[C@H](O)[C@H](C)[NH3+])OC(=O)C[C@@H](CC(=O)[O-])C(=O)[O-].CCCCCCCCCCCCCCCCCCCCCCCCCC(=O)SCCNC(=O)CCNC(=O)[C@H](O)C(C)(C)COP(=O)([O-])OP(=O)([O-])OC[C@H]1O[C@@H](N2C=NC3=C2N=CN=C3N)[C@H](O)[C@@H]1OP(=O)([O-])[O-]>>CCCCCCCCCCCCCCCCCCCCCCCCCC(=O)N[C@@H](C)[C@@H](O)C[C@H](O)CCCC[C@@H](O)C[C@H](C)C[C@H](OC(=O)C[C@@H](CC(=O)[O-])C(=O)[O-])[C@H](OC(=O)C[C@@H](CC(=O)[O-])C(=O)[O-])[C@H](C)CCCC.CC(C)(COP(=O)([O-])OP(=O)([O-])OC[C@H]1O[C@@H](N2C=NC3=C2N=CN=C3N)[C@H](O)[C@@H]1OP(=O)([O-])[O-])[C@@H](O)C(=O)NCCC(=O)NCCS.[H+]
Status: approved, chemically balanced.

Literature: PMID:38964337

These participants make up RHEA:84171: fumonisin B1 + hexacosanoyl-CoA = N-(hexacosanoyl)-fumonisin B1 + CoA + H(+)
